Reaction: H+ + NADPH + 3-Oxopropanoate <-> NADP+ + 3-Hydroxypropanoate (SABIO-RK)

Metallosphaera sedula: Succinic semialdehyde reductase (EC 1.1.1.n11).
  H+ + NADPH + 3-Oxopropanoate => 3-Hydroxypropanoate + NADP+; recombinant; pH 7.5, 37 °C; kcat 5.6 ± 1.8 s^-1, kcat/Km(3-Oxopropanoate) 5000 ± 2000 M^-1 s^-1, concentration(NADPH) 0.0002 M, Km(3-Oxopropanoate) 0.0011 ± 0.0003 M
Sus scrofa: alcohol dehydrogenase (NADP+) (EC 1.1.1.2).
  NADPH + H+ + 3-Oxopropanoate => 3-Hydroxypropanoate + NADP+; rate law Michaelis-Menten; Vmax 4.8e-06 mol s^-1 g^-1, concentration(NADPH) 5e-05 M, Km(3-Oxopropanoate) 2e-05 M
Sus scrofa: alcohol dehydrogenase (NADP+) (EC 1.1.1.2). Source: A mitochondrial NADP+-dependent reductase related to the 4-aminobutyrate shunt. Purification, characterization, and mechanism (PMID 4066712).
  NADPH + 3-Oxopropanoate + H+ => 3-Hydroxypropanoate + NADP+; tissue brain; rate law Michaelis-Menten; Vmax 4.8e-06 mol s^-1 g^-1, concentration(NADPH) 5e-05 M, Km(3-Oxopropanoate) 2e-05 M